A compound

[Properties]
Formula: C16H22N2O6
Exact mass: 338.1478
Mol weight: 338.3557

This compound is Aziridyl benzoquinone.
KEGG compound C19333
Also called: Benzoquinone aziridine

[Cross-references]
CAS: 800-24-8
PubChem: 124490005
ChEBI: 82394
